Caption: (A) RT-PCR analysis of ROP6 transcript levels in wild type (WS), rop6-1, rop6-1;ric1-1, ric1-1 (in WS background), wild type (Col), and ROP6 and RIC1 overexpressing lines (ROP6-3 and RIC1-3, in Col background).(B) Pavement cell shapes of WS, rop6-1, ric1-1, and rop6-1;ric1-1 double mutants.(C) Pavement cell shapes of Col, ROP6-3 and RIC1-3 mutants.(D) Quantitative analysis of neck widths for WS, rop6-1, ric1-1, and rop6-1;ric1-1 double mutants. The differences in neck widths between WS and other mutants or double mutant line were significant (p<0.05, t-test), with no significant differences between the rop6-1;ric1-1 double mutant and rop6-1 or ric1-1 single mutant. In each line, a total of about 250 cells from 3 seedlings was measured. The carton on the right illustrates how the neck width was measured. All data are means ± standard deviation.
Paper: A ROP GTPase signaling pathway controls cortical microtubule ordering and cell expansion in Arabidopsis. Ying Fu, et al. Curr Biol. ;19(21):1827-1832. PMC2933814, F1
Pathway figure: A ROP GTPase signaling pathway controls cortical microtubule ordering and cell expansion in Arabidopsis
